Pathway figure: Chemogenetic characterization of inositol phosphate metabolic pathway reveals druggable enzymes for targeting kinetoplastid parasites
Paper: Chemogenetic characterization of inositol phosphate metabolic pathway reveals druggable enzymes for targeting kinetoplastid parasites. Igor Cestari, et al. Cell Chem Biol. 2016 May 19;23(5):608-617. PMC4876820, F1

Caption: Arrows indicate enzyme reactions with enzymes manipulated in the present study indicated in green and italicized. Open circles, essential genes; closed circles, nonessential genes; blue, overexpressed genes; red, knockdown or nulls in chemogenetic experiments. A gray square indicates an enzyme whose activity has not been studied or a gene essentiality that has not been analyzed. The red circles with white asterisks indicate TbSYJ1 which is annotated as synaptojanin (N-terminal domain) and is predicted to be a PI/IP 5-phosphatase. At least two genes encode enzymes with TbPIP5K, TbPIP5Pase and TbIMPase predicted activity. Annotation is based on predicted or demonstrated function ().
